HSD17B14, hydroxysteroid (17-beta) dehydrogenase 14 (Homo sapiens)
============================================================

Lipid-related gene in the LIPID MAPS Proteome Database (LMP006749). Gene ID 51171. UniProt Q9BPX1.

Synonyms: DHRS10; SDR47C1; retSDR3
Alternate names: 17-beta-hydroxysteroid dehydrogenase 14; 17-beta-HSD 14; 17-beta-hydroxysteroid dehydrogenase DHRS10; dehydrogenase/reductase SDR family member 10; retinal short-chain dehydrogenase/reductase 3; dehydrogenase/reductase (SDR family) member 10; retinal short-chain dehydrogenase/reductase retSDR3; short chain dehydrogenase/reductase family 47C, member 1
Map Location: 19q13.33
EC Number: 1.1.1.-
Summary: 17-beta-hydroxysteroid dehydrogenases, such as HSD17B14, are primarily involved in metabolism of steroids at the C17 position and also of other substrates, such as fatty acids, prostaglandins, and xenobiotics (Lukacik et al., 2007 [PubMed 17067289]).[supplied by OMIM, Jun 2009]
Function: Has NAD-dependent 17-beta-hydroxysteroid dehydrogenase activity. Converts oestradiol to oestrone. The physiological substrate is not known. Acts on oestradiol and 5-androstene-3- beta,17-beta-diol (in vitro).
Similarity: Belongs to the short-chain dehydrogenases/reductases (SDR) family.
Subcellular Location: Cytoplasm .
Subunit: Homotetramer.
Tissue Specificity: Highly expressed in brain, placenta, liver and kidney. {ECO
GO function: estradiol 17-beta-dehydrogenase activity (IDA); testosterone 17-beta-dehydrogenase (NADP+) activity (IDA)
GO process: steroid catabolic process (IDA)
GO component: cytosol (IDA)
Domains: Glucose/ribitol dehydrogenase; NAD(P)-binding domain; Short-chain dehydrogenase/reductase SDR; Short-chain dehydrogenase/reductase, conserved site